# JIP scaffold
Organism: Homo sapiens
Source: UniProt family, family

Members (4):
- MAPK8IP1, MAPK8IP2, MAPK8IP3, SPAG9